EC 5.3.1.12: glucuronate isomerase (BRENDA)
Reaction: D-glucuronate = D-fructuronate
Class: glucuronate isomerase
BRENDA pathways: degradation of sugar acids
KEGG pathways: Pentose and glucuronate interconversions
MetaCyc pathways: D-galacturonate degradation I; beta-D-glucuronide and D-glucuronate degradation; pectin degradation II

Protein:
- Pectobacterium carotovorum, Escherichia coli, Pedobacter heparinus, Halalkalibacterium halodurans [Kilgore 1959, Ashwell 1960, Karapally 1970, Linster 2004, Nguyen 2008, Nguyen 2009]
- wild type and mutant strains; Escherichia coli [Portalier 1974]
- A0A140N3B4 (gene uxaC); Escherichia coli [Nguyen 2009]
- uxaC (P0A8G3); Escherichia coli [Williams 2006]

Reaction and mechanism:
- D-Glucuronate = D-fructuronate (reaction mechanism, overview); Halalkalibacterium halodurans, Escherichia coli [Nguyen 2009]
- D-Glucuronate = D-fructuronate (reaction mechanisms in which an active site base abstracts the proton from C2 of D-glucuronate to form a cisenediol intermediate. The conjugate acid then transfers this proton to C1 of the cis-enediol intermediate to form D-fructuronate); Escherichia coli [Williams 2006]

Natural substrates and products:
- the enzyme does not participate in the metabolism of heparin or chondroitin sulfate; Pedobacter heparinus [Karapally 1970]
- D-Fructuronate -> ? (first step in the pathway of glucuronic acid metabolism and galacturonic acid metabolism); Escherichia coli [Ashwell 1960]
- D-Galacturonate -> ? (first step in the pathway of glucuronic acid metabolism and galacturonic acid metabolism); Escherichia coli [Ashwell 1960]
- D-Galacturonate <=> D-Tagaturonate; Halalkalibacterium halodurans, Escherichia coli [Nguyen 2009]
- D-Glucuronate -> ? (first step in the pathway of glucuronic acid metabolism and galacturonic acid metabolism); Escherichia coli [Ashwell 1960]
- D-Glucuronate <=> D-Fructuronate; Halalkalibacterium halodurans, Escherichia coli [Nguyen 2009]
- D-Tagaturonate -> ? (first step in the pathway of glucuronic acid metabolism and galacturonic acid metabolism); Escherichia coli [Ashwell 1960]

Substrates and products:
- active site structure and molecular reaction mechanism, proton transfer from C2 of D-glucuronate to C1 that is initiated by the combined actions of Asp-355 from the end of ?-strand 8 and the C-5 hydroxyl of the substrate that is bound to the metal ion. Formation of the proposed cis-enediol intermediate is further facilitated by the shuttling of the proton between the C2 and C1 oxygens by the conserved Tyr50 and/or Arg355; Halalkalibacterium halodurans [Nguyen 2009]
- chemical mechanism and active site structure, mutational analysis, overview; Escherichia coli [Nguyen 2009]
- D-Galacturonate -> D-Tagaturonate; Pectobacterium carotovorum, Escherichia coli, Halalkalibacterium halodurans [Kilgore 1959, Portalier 1974, Nguyen 2008]
- D-Galacturonate -> D-Tagaturonate (r); Escherichia coli, Pedobacter heparinus [Ashwell 1960, Karapally 1970]
- D-Glucuronate -> D-Fructuronate; Pectobacterium carotovorum, Escherichia coli, Pedobacter heparinus, Halalkalibacterium halodurans [Kilgore 1959, Ashwell 1960, Karapally 1970, Portalier 1974, Linster 2004, Williams 2006, Nguyen 2008]
- D-Glucuronate <=> D-Fructuronate (the mononuclear metal center in the active site is ligated to the C6 carboxylate and the C5 hydroxyl group of the substrate, this hydroxyl group is also hydrogen-bonded to Asp355. The C2 and C3 hydroxyl groups of the substrate are hydrogen bonded to Arg357 and the carbonyl group at C1 is hydrogen bonded to Tyr50); Halalkalibacterium halodurans [Nguyen 2009]

Cofactors:
- FAD; Escherichia coli [Williams 2006]
- NADH (required); Halalkalibacterium halodurans, Escherichia coli [Nguyen 2009]

Metals and ions:
- Co2+ (stimulation is more potent at lower concentrations than stimulation by Mn2+); Escherichia coli [Linster 2004]
- Mn2+ (maximal stimulation is higher than stimulatipn by Zn2+ or Co2+, stimulation at low concentrations is lower than stimulation by Zn2+ and Co2+); Escherichia coli [Linster 2004]
- Zn2+ (URI contains up to 1 equivalent); Escherichia coli [Nguyen 2009]
- Zn2+ (contains 0.5 equivalents of Zn2+ per subunit); Halalkalibacterium halodurans [Nguyen 2008]
- Zn2+ (enzyme contains 1 equiv of zinc per subunit); Escherichia coli [Williams 2006]
- Zn2+ (stimulation is more potent at lower concentrations than stimulation by Mn2+. Vmax is about 3times higher in presence of 0.1 mM Mn2+ than in presence of 0.01 mM Zn2+ or Co2+); Escherichia coli [Linster 2004]

Inhibitors (-):
- (2S,3R,4S)-4-(hydroxycarbamoyl)-2,3,4-trihydroxybutanoate; Halalkalibacterium halodurans [Nguyen 2008]
- 1,10-phenanthroline; Escherichia coli [Ashwell 1960]
- 2,2'-dipyridyl; Escherichia coli [Ashwell 1960]
- 2-mercaptoethanol; Escherichia coli [Ashwell 1960]
- arabinohydroxamate; Halalkalibacterium halodurans [Nguyen 2009]
- Cu2+; Escherichia coli [Ashwell 1960]
- cysteine; Escherichia coli [Ashwell 1960]
- D-arabinarate; Halalkalibacterium halodurans [Nguyen 2009]
- D-arabinaric acid; Halalkalibacterium halodurans [Nguyen 2008]
- D-arabinaric acid (competitive inhibitor); Escherichia coli [Williams 2006]
- D-arabinohydroxamate (competitive inhibitor); Escherichia coli [Williams 2006]
- EDTA (0.25 mM, 50% inhibition); Escherichia coli [Linster 2004]
- glutathione (weak); Escherichia coli [Ashwell 1960]
- L-Gulonic acid (competitive inhibitor); Escherichia coli [Williams 2006]
- NaCN; Escherichia coli [Ashwell 1960]
- NEM; Escherichia coli [Ashwell 1960]
- PCMB; Escherichia coli [Ashwell 1960]
- Zn2+; Escherichia coli [Ashwell 1960]

Ki:
- 0.000013 mM for D-arabinaric acid (apo and Zn2+ reconstituted enzyme); Escherichia coli [Williams 2006]
- 0.00043 mM for L-Gulonic acid (Zn2+ reconstituted enzyme); Escherichia coli [Williams 2006]
- 0.00067 mM for D-arabinohydroxamate (Zn2+ reconstituted enzyme); Escherichia coli [Williams 2006]
- 0.00093 mM for D-arabinohydroxamate (apo enzyme); Escherichia coli [Williams 2006]
- 0.0021 mM for (2S,3R,4S)-4-(hydroxycarbamoyl)-2,3,4-trihydroxybutanoate (at 30°C, pH 8.0); Halalkalibacterium halodurans [Nguyen 2008]
- 0.0055 mM for D-arabinaric acid (at 30°C, pH 8.0); Halalkalibacterium halodurans [Nguyen 2008]

KM:
- primary isotope effects on the kinetic constants with D-glucuronate and the effects of changes in solvent viscosity are consistent with product release being the rate-limiting step; Escherichia coli [Nguyen 2009]
- 0.05 mM for D-galacturonate (at 30°C, pH 8.0); Halalkalibacterium halodurans [Nguyen 2008]
- 0.05 mM for D-glucuronate (at 30°C, pH 8.0); Halalkalibacterium halodurans [Nguyen 2008]
- 0.05 mM for D-glucuronate (pH 8.0, 25°C, mutant H33N); Escherichia coli [Nguyen 2009]
- 0.16 mM for D-glucuronate (pH 8.0, 25°C, mutant Y60F); Escherichia coli [Nguyen 2009]
- 0.2 mM for D-glucuronate (pH 8.0, 25°C, mutant H33A); Escherichia coli [Nguyen 2009]
- 0.29 mM for D-glucuronate (in absence of added metal or chelator); Escherichia coli [Linster 2004]
- 0.3 mM for D-glucuronate (reconstituted with Co2+, 30°C, pH 8); Escherichia coli [Williams 2006]
- 0.31 mM for D-glucuronate (in presence of 0.01 mM Zn2+); Escherichia coli [Linster 2004]
- 0.4 mM for D-glucuronate (pH 8.0, 25°C, mutant D412A); Escherichia coli [Nguyen 2009]
- 0.41 mM for D-glucuronate (in presence of 0.01 mM Co2+); Escherichia coli [Linster 2004]
- 0.48 mM for D-glucuronate (reconstituted with Mn2+, 30°C, pH 8); Escherichia coli [Williams 2006]
- 0.49 mM for D-glucuronate (apoenzyme); Escherichia coli [Williams 2006]
- 0.5 mM for D-glucuronate (pH 8.0, 25°C, wild-type enzyme); Escherichia coli [Nguyen 2009]
- 0.5 mM for D-glucuronate (reconstituted with Zn2+, 30°C, pH 8); Escherichia coli [Williams 2006]
- 0.55 mM for D-glucuronate (reconstituted with Cd2+, 30°C, pH 8); Escherichia coli [Williams 2006]
- 0.7 mM for D-glucuronate (pH 8.0, 25°C, mutant H59A); Escherichia coli [Nguyen 2009]
- 0.7 mM for D-glucuronate (pH 8.0, 25°C, mutant H59N); Escherichia coli [Nguyen 2009]
- 0.75 mM for D-tagaturonate; Escherichia coli [Ashwell 1960]
- 0.8 mM for D-galacturonate (strain Hfr P4X); Escherichia coli [Portalier 1974]
- 0.82 mM for D-glucuronate (pH 8.0, 25°C, mutant R414K); Escherichia coli [Nguyen 2009]
- 0.9 mM for D-glucuronate (strain Hfr P4X); Escherichia coli [Portalier 1974]
- 1 mM for D-glucuronate (pH 8.0, 25°C, mutant D412N); Escherichia coli [Nguyen 2009]
- 1.2 mM for D-glucuronate (in presence of 0.1 mM Mn2+); Escherichia coli [Linster 2004]
- 1.3 mM for D-glucuronate (pH 8.0, 25°C, mutant D238N); Escherichia coli [Nguyen 2009]
- 1.4 mM for D-glucuronate (pH 8.0, 25°C, mutant R414M); Escherichia coli [Nguyen 2009]
- 1.65 mM for D-galacturonate; Escherichia coli [Ashwell 1960]
- 1.7 mM for D-glucuronate (pH 8.0, 25°C, mutant W381F); Escherichia coli [Nguyen 2009]
- 10.21 mM for D-glucuronate (pH 8.0, 25°C, mutant Y60A); Escherichia coli [Nguyen 2009]
- 2.5 mM for D-glucuronate (pH 8.0, 25°C, mutant R302K); Escherichia coli [Nguyen 2009]
- 2.6 mM for D-glucuronate (pH 8.0, 25°C, mutant R186K); Escherichia coli [Nguyen 2009]
- 200 mM for D-glucuronate (pH 8.0, 25°C, mutant R302M); Escherichia coli [Nguyen 2009]
- 21 mM for D-glucuronate (pH 8.0, 25°C, mutant W381A); Escherichia coli [Nguyen 2009]
- 220 mM for D-glucuronate (pH 8.0, 25°C, mutant H297A); Escherichia coli [Nguyen 2009]
- 3.7 mM for D-glucuronate; Escherichia coli [Ashwell 1960]
- 38 mM for D-glucuronate (pH 8.0, 25°C, mutant R186M); Escherichia coli [Nguyen 2009]
- 39 mM for D-glucuronate (pH 8.0, 25°C, mutant H35A); Escherichia coli [Nguyen 2009]
- 56 mM for D-glucuronate (pH 8.0, 25°C, mutant H297N); Escherichia coli [Nguyen 2009]
- 8.5 mM for D-glucuronate (reconstituted with Ni2+, 30°C, pH 8); Escherichia coli [Williams 2006]
- 9.4 mM for D-glucuronate (pH 8.0, 25°C, mutant H35N); Escherichia coli [Nguyen 2009]

kcat:
- 0.6 s-1 for D-glucuronate (pH 8.0, 25°C, mutant D412N); Escherichia coli [Nguyen 2009]
- 0.6 s-1 for D-glucuronate (pH 8.0, 25°C, mutant H33A); Escherichia coli [Nguyen 2009]
- 0.6 s-1 for D-glucuronate (pH 8.0, 25°C, mutant H59A); Escherichia coli [Nguyen 2009]
- 0.7 s-1 for D-glucuronate (pH 8.0, 25°C, mutant H35A); Escherichia coli [Nguyen 2009]
- 0.7 s-1 for D-glucuronate (pH 8.0, 25°C, mutant R414M); Escherichia coli [Nguyen 2009]
- 10 s-1 for D-glucuronate (pH 8.0, 25°C, mutant H297A); Escherichia coli [Nguyen 2009]
- 13.9 s-1 for D-glucuronate (pH 8.0, 25°C, mutant Y60A); Escherichia coli [Nguyen 2009]
- 15 s-1 for D-glucuronate (pH 8.0, 25°C, mutant H59N); Escherichia coli [Nguyen 2009]
- 16 s-1 for D-glucuronate (pH 8.0, 25°C, mutant W381F); Escherichia coli [Nguyen 2009]
- 160 s-1 for D-glucuronate (pH 8.0, 25°C, mutant R302K); Escherichia coli [Nguyen 2009]
- 180 s-1 for D-glucuronate (pH 8.0, 25°C, mutant R302M); Escherichia coli [Nguyen 2009]
- 196 s-1 for D-glucuronate (pH 8.0, 25°C, wild-type enzyme); Escherichia coli [Nguyen 2009]
- 2.1 s-1 for D-glucuronate (pH 8.0, 25°C, mutant H33N); Escherichia coli [Nguyen 2009]
- 2.4 s-1 for D-galacturonate (at 30°C, pH 8.0); Halalkalibacterium halodurans [Nguyen 2008]
- 21.7 s-1 for D-glucuronate (pH 8.0, 25°C, mutant Y60F); Escherichia coli [Nguyen 2009]
- 250 s-1 for D-glucuronate (pH 8.0, 25°C, mutant W381A); Escherichia coli [Nguyen 2009]
- 30 s-1 for D-glucuronate (pH 8.0, 25°C, mutant H297N); Escherichia coli [Nguyen 2009]
- 4 s-1 for D-glucuronate (pH 8.0, 25°C, mutant H35N); Escherichia coli [Nguyen 2009]
- 4.7 s-1 for D-glucuronate (pH 8.0, 25°C, mutant R186M); Escherichia coli [Nguyen 2009]
- 5.2 s-1 for D-glucuronate (at 30°C, pH 8.0); Halalkalibacterium halodurans [Nguyen 2008]
- 5.8 s-1 for D-glucuronate (pH 8.0, 25°C, mutant R414K); Escherichia coli [Nguyen 2009]
- 54 s-1 for D-glucuronate (pH 8.0, 25°C, mutant R186K); Escherichia coli [Nguyen 2009]
- 60 s-1 for D-glucuronate (pH 8.0, 25°C, mutant D238N); Escherichia coli [Nguyen 2009]
- 9 s-1 for D-glucuronate (pH 8.0, 25°C, mutant D412A); Escherichia coli [Nguyen 2009]

kcat/KM:
- 0.018 mM-1 s-1 for D-glucuronate (pH 8.0, 25°C, mutant H35A); Escherichia coli [Nguyen 2009]
- 0.021 mM-1 s-1 for D-glucuronate (pH 8.0, 25°C, mutant D412A); Escherichia coli [Nguyen 2009]
- 0.043 mM-1 s-1 for D-glucuronate (pH 8.0, 25°C, mutant H297A); Escherichia coli [Nguyen 2009]
- 0.054 mM-1 s-1 for D-glucuronate (pH 8.0, 25°C, mutant R414M); Escherichia coli [Nguyen 2009]
- 0.06 mM-1 s-1 for D-glucuronate (pH 8.0, 25°C, mutant D412N); Escherichia coli [Nguyen 2009]
- 0.088 mM-1 s-1 for D-glucuronate (pH 8.0, 25°C, mutant R302M); Escherichia coli [Nguyen 2009]
- 0.13 mM-1 s-1 for D-glucuronate (pH 8.0, 25°C, mutant R186M); Escherichia coli [Nguyen 2009]
- 0.43 mM-1 s-1 for D-glucuronate (pH 8.0, 25°C, mutant H35N); Escherichia coli [Nguyen 2009]
- 0.5 mM-1 s-1 for D-glucuronate (pH 8.0, 25°C, mutant H297N); Escherichia coli [Nguyen 2009]
- 0.83 mM-1 s-1 for D-glucuronate (pH 8.0, 25°C, mutant H59A); Escherichia coli [Nguyen 2009]
- 12 mM-1 s-1 for D-glucuronate (pH 8.0, 25°C, mutant W381A); Escherichia coli [Nguyen 2009]
- 140 mM-1 s-1 for D-glucuronate (pH 8.0, 25°C, mutant Y60F); Escherichia coli [Nguyen 2009]
- 21 mM-1 s-1 for D-glucuronate (pH 8.0, 25°C, mutant H59N); Escherichia coli [Nguyen 2009]
- 21 mM-1 s-1 for D-glucuronate (pH 8.0, 25°C, mutant R186K); Escherichia coli [Nguyen 2009]
- 3 mM-1 s-1 for D-glucuronate (pH 8.0, 25°C, mutant H33A); Escherichia coli [Nguyen 2009]
- 400 mM-1 s-1 for D-glucuronate (pH 8.0, 25°C, wild-type enzyme); Escherichia coli [Nguyen 2009]
- 46 mM-1 s-1 for D-glucuronate (pH 8.0, 25°C, mutant D238N); Escherichia coli [Nguyen 2009]
- 47 mM-1 s-1 for D-glucuronate (pH 8.0, 25°C, mutant H33N); Escherichia coli [Nguyen 2009]
- 63 mM-1 s-1 for D-glucuronate (pH 8.0, 25°C, mutant R302K); Escherichia coli [Nguyen 2009]
- 66 mM-1 s-1 for D-glucuronate (pH 8.0, 25°C, mutant Y60A); Escherichia coli [Nguyen 2009]
- 7.1 mM-1 s-1 for D-glucuronate (pH 8.0, 25°C, mutant R414K); Escherichia coli [Nguyen 2009]
- 9.5 mM-1 s-1 for D-glucuronate (pH 8.0, 25°C, mutant W381F); Escherichia coli [Nguyen 2009]

Variants:
- construction of mutants in association with the active site structure of URI from Bacillus halodurans; Escherichia coli [Nguyen 2009]
- D238N (site-directed mutagenesis, the mutant shows altered kinetics and zinc content compared to the wild-type enzyme); Escherichia coli [Nguyen 2009]
- D412A (site-directed mutagenesis, the mutant shows altered kinetics and zinc content compared to the wild-type enzyme); Escherichia coli [Nguyen 2009]
- D412N (site-directed mutagenesis, the mutant shows altered kinetics and zinc content compared to the wild-type enzyme); Escherichia coli [Nguyen 2009]
- H297A (site-directed mutagenesis, the mutant shows altered kinetics and zinc content compared to the wild-type enzyme); Escherichia coli [Nguyen 2009]
- H297N (site-directed mutagenesis, the mutant shows altered kinetics and zinc content compared to the wild-type enzyme); Escherichia coli [Nguyen 2009]
- H33A (site-directed mutagenesis, the mutant shows altered kinetics and zinc content compared to the wild-type enzyme); Escherichia coli [Nguyen 2009]
- H33N (site-directed mutagenesis, the mutant shows altered kinetics and zinc content compared to the wild-type enzyme); Escherichia coli [Nguyen 2009]
- H35A (site-directed mutagenesis, the mutant shows altered kinetics and zinc content compared to the wild-type enzyme); Escherichia coli [Nguyen 2009]
- H35N (site-directed mutagenesis, the mutant shows altered kinetics and zinc content compared to the wild-type enzyme); Escherichia coli [Nguyen 2009]
- H59A (site-directed mutagenesis, the mutant shows altered kinetics and zinc content compared to the wild-type enzyme); Escherichia coli [Nguyen 2009]
- H59N (site-directed mutagenesis, the mutant shows altered kinetics and zinc content compared to the wild-type enzyme); Escherichia coli [Nguyen 2009]
- R186K (site-directed mutagenesis, the mutant shows altered kinetics and zinc content compared to the wild-type enzyme); Escherichia coli [Nguyen 2009]
- R186M (site-directed mutagenesis, the mutant shows altered kinetics and zinc content compared to the wild-type enzyme); Escherichia coli [Nguyen 2009]
- R302K (site-directed mutagenesis, the mutant shows altered kinetics and zinc content compared to the wild-type enzyme); Escherichia coli [Nguyen 2009]
- R302M (site-directed mutagenesis, the mutant shows altered kinetics and zinc content compared to the wild-type enzyme); Escherichia coli [Nguyen 2009]
- R414K (site-directed mutagenesis, the mutant shows altered kinetics and zinc content compared to the wild-type enzyme); Escherichia coli [Nguyen 2009]
- R414M (site-directed mutagenesis, the mutant shows altered kinetics and zinc content compared to the wild-type enzyme); Escherichia coli [Nguyen 2009]
- W381A (site-directed mutagenesis, the mutant shows altered kinetics and zinc content compared to the wild-type enzyme); Escherichia coli [Nguyen 2009]
- W381F (site-directed mutagenesis, the mutant shows altered kinetics and zinc content compared to the wild-type enzyme); Escherichia coli [Nguyen 2009]
- Y60A (site-directed mutagenesis, the mutant shows altered kinetics and zinc content compared to the wild-type enzyme); Escherichia coli [Nguyen 2009]
- Y60F (site-directed mutagenesis, the mutant shows altered kinetics and zinc content compared to the wild-type enzyme); Escherichia coli [Nguyen 2009]

Subunits:
- structure modelling using the crystal structure of URI from Bacillus halodurans, overview; Escherichia coli [Nguyen 2009]
- structure modelling, overview; Halalkalibacterium halodurans [Nguyen 2009]
- trimer (x-ray crystallography); Halalkalibacterium halodurans [Nguyen 2008]

Molecular weight:
- 49000 Da (SDS-PAGE); Halalkalibacterium halodurans [Nguyen 2008]

pH optimum:
- the pH-rate profiles for kcat and kcat/Km for URI from Escherichia coli are bellshaped and indicate that one group must be unprotonated and another residue must be protonated for catalytic activity; Escherichia coli [Nguyen 2009]
- 8 (assay at); Escherichia coli [Nguyen 2009]
- 8-8.5; Escherichia coli [Ashwell 1960]

pH range:
- 6-8.2 (pH 6.0: about 50% of maximal activity at pH 6.0 and 8.2); Pedobacter heparinus [Karapally 1970]
- 6-9 (pH 6.0: about 30% of maximal activity, pH 9.0: about 40% of maximal activity with D-galacturonate); Escherichia coli [Ashwell 1960]
- 7.5-9 (pH 7.5: about 55% of maximal activity, pH 9.0: about 75% of maximal activity with glucuronate); Escherichia coli [Ashwell 1960]

Temperature optimum:
- 25 °C (assay at); Escherichia coli [Nguyen 2009]

Storage:
- -20°C, stable for at least 6 months; Pedobacter heparinus [Karapally 1970]
- 0-3°C, stable for several months without loss of activity; Pectobacterium carotovorum [Kilgore 1959]

Crystal structure:
- complexed with Zn2+, vapour diffusion method, with 45% polypropylene glycol and 0.1 M Bis-Tris, pH 6.5; Halalkalibacterium halodurans [Nguyen 2008]
- enzyme Bh0493 in complex with substrate D-glucuronate, D-fructuronate, or two inhibitory mimics of the cis-enediol intermediate, hanging drop method at room temperature, B16 mg/ml h0493 in 10 mM HEPES, pH 7.5, 150 mM NaCl, 10 mM methionine, 10% glycerol, 1.0 mM DTT, 0.2 mM ZnCl2, and the corresponding substrate or inhibitor at 40 mM, precipitation solutions are 20% PEG 3350 and 0.2 M sodium citrate, pH 6.0, or 25% PEG 3350, 0.1 M Tris, pH 8.5, and 0.2 M NaCl, X-ray diffraction structure determination and analysis at 1.9-2.2 A resolution; Halalkalibacterium halodurans [Nguyen 2009]

Cloning:
- expressed in Escherichia coli BL21(DE3) cells; Halalkalibacterium halodurans [Nguyen 2008]
- overexpression in Escherichia coli; Escherichia coli [Williams 2006]
- overexpression in Escherichia coli BL21(DE3)pLysS; Escherichia coli [Linster 2004]

Purification:
- of the wild type and recombinant protein, ammonium sulfate fractionation, gel filtration, and ion exchange chromatography; Escherichia coli [Williams 2006]
- partial; Escherichia coli [Ashwell 1960]
- Resource Q column chromatography and Superdex 200 gel filtration; Halalkalibacterium halodurans [Nguyen 2008]

Names used:
- URI is a member of the amidohydrolase superfamily, AHS; Halalkalibacterium halodurans, Escherichia coli [Nguyen 2009]
- Bh0493; Halalkalibacterium halodurans [Nguyen 2008, Nguyen 2009]
- Glucuronate isomerase; Escherichia coli [Williams 2006]
- URI; Halalkalibacterium halodurans, Escherichia coli [Nguyen 2009]
- Uronate isomerase; Escherichia coli, Halalkalibacterium halodurans [Linster 2004, Nguyen 2008, Nguyen 2009]
- Uronate isomerase (URI); Escherichia coli [Williams 2006]
- UxaC; Escherichia coli [Nguyen 2009]

References:
[Kilgore 1959] Kilgore, W.W.; Starr, M.P. Catabolism of galacturonic and glucuronic acids by Erwinia carotovora (1959), J. Biol. Chem., 234, 2227-2235.
[Ashwell 1960] Ashwell, G.; Wahba, A.J.; Hickman, J. Uronic acid metabolism in bacteria: I. Purification and properties of uronic acid isomerase in Echerichia coli (1960), J. Biol. Chem., 235, 1559-1565.
[Karapally 1970] Karapally, J.C.; Dietrich, C.P. A uronic acid isomerase in Flavobacterium heparinum (1970), Can. J. Biochem., 48, 164-169.
[Portalier 1974] Portalier, R.C.; Robert-Baudouy, J.M.; Nemoz, G.M. Etudes de mutations affectant les genes de structure de l'isomerase uronique et de l'oxydoreductase altronique chez Escherichia coli K12 (1974), Mol. Gen. Genet., 128, 301-319.
[Linster 2004] Linster, C.L.; Van Schaftingen, E. A spectrophotometric assay of D-glucuronate based on Escherichia coli uronate isomerase and mannonate dehydrogenase (2004), Protein Expr. Purif., 37, 352-360.
[Williams 2006] Williams, L.; Nguyen, T.; Li, Y.; Porter, T.N.; Raushel, F.M. Uronate isomerase: a nonhydrolytic member of the amidohydrolase superfamily with an ambivalent requirement for a divalent metal ion (2006), Biochemistry, 45, 7453-7462.
[Nguyen 2008] Nguyen, T.T.; Brown, S.; Fedorov, A.A.; Fedorov, E.V.; Babbitt, P.C.; Almo, S.C.; Raushel, F.M. At the periphery of the amidohydrolase superfamily: Bh0493 from Bacillus halodurans catalyzes the isomerization of D-galacturonate to D-tagaturonate (2008), Biochemistry, 47, 1194-1206.
[Nguyen 2009] Nguyen, T.T.; Fedorov, A.A.; Williams, L.; Fedorov, E.V.; Li, Y.; Xu, C.; Almo, S.C.; Raushel, F.M. The mechanism of the reaction catalyzed by uronate isomerase illustrates how an isomerase may have evolved from a hydrolase within the amidohydrolase superfamily (2009), Biochemistry, 48, 8879-8890.